Possible Homo sapiens genes, matched automatically to the figure's text: CD80, CD86, IFNG, IL15, CCL5, CCL2, CD4
Possible Mus musculus genes, matched automatically to the figure's text: ag, Cd80, Cd86, Ifng, Il15, Ccl5, Cxcl10, Ccl2, Cxcl9, Cxcl11, Cd4

Caption: Activation of IFN-I/III responses in TME lead to enhanced anti-tumor response and tumor control. Poorly immunogenic (“cold”) tumors might be converted to highly infiltrated tumors (“hot”) through the activation of IFN-I/III responses. This might be accomplished through several strategies, such as genotoxic therapies and triggering of innate immunity receptors involved in antiviral responses. IFN-I/III mediate this phenomenon by its actions on tumor cells, inducing immunogenic cell death and enhanced antigen presentation as well as by its effects in activating anti-tumor immune cell populations, such as dendritic cells, T lymphocytes and natural killer (NK) cells. Created with BioRender.com.
Paper: Antiviral Responses in Cancer: Boosting Antitumor Immunity Through Activation of Interferon Pathway in the Tumor Microenvironment. Glauco Akelinghton Freire Vitiello, et al. Front Immunol. 2021;12:782852. PMC8674309, F2
Pathway figure: Antiviral Responses in Cancer: Boosting Antitumor Immunity Through Activation of Interferon Pathway in the Tumor Microenvironment
